IMP biosynthesis via de novo pathway in Thiobacillus denitrificans (strain ATCC 25259 / T1)

Class: Purine metabolism

Sub-pathway: N(2)-formyl-N(1)-(5-phospho-D-ribosyl)glycinamide from N(1)-(5-phospho-D-ribosyl)glycinamide (formate route)
Step 1 of 1: Formate-dependent phosphoribosylglycinamide formyltransferase, gene purT (Tbd_0775), UniProt Q3SKP9, EC 6.3.1.21
  N(1)-(5-phospho-beta-D-ribosyl)glycinamide + formate + ATP => N(2)-formyl-N(1)-(5-phospho-beta-D-ribosyl)glycinamide + ADP + phosphate + H(+) [RHEA:24829]
  Function: Involved in the de novo purine biosynthesis. Catalyzes the transfer of formate to 5-phospho-ribosyl-glycinamide (GAR), producing 5-phospho-ribosyl-N-formylglycinamide (FGAR). Formate is provided by PurU via hydrolysis of 10-formyl-tetrahydrofolate.
  Evidence for the pathway: by sequence model
